1,2-di-(9Z)-octadecenoyl-sn-glycero-3-phospho-L-serine (cpd40509) in ModelSEED biochemistry

formula C42H77NO10P, charge -1; SMILES CCCCCCCC/C=C\CCCCCCCC(=O)OC[C@H](COP(=O)([O-])OC[C@H]([NH3+])C(=O)[O-])OC(=O)CCCCCCC/C=C\CCCCCCCC; InChIKey WTBFLCSPLLEDEM-JIDRGYQWSA-M

Synonyms: (2S,8R,19Z)-2-azaniumyl-8-[(9Z)-octadec-9-enoyloxy]-5-oxido-11-oxo-4,6,10-trioxa-5-phosphaoctacos-19-en-1-oate 5-oxide; 1-(9Z)-octadecenoyl-2-(9Z)-octadecenoyl-sn-glycero-3-phospho-L-serine(1-); 1-C18:1(omega-9)-2-C18:1(omega-9)-phosphatidylserine(1-)

ChEBI 74905

Formed in:
- Oleoyl-CoA + 1-(9Z-octadecenoyl)-sn-glycero-3-phospho-L-serine <=> CoA + 1,2-di-(9Z)-octadecenoyl-sn-glycero-3-phospho-L-serine (rxn50648)
Consumed in:
- H2O + 1,2-di-(9Z)-octadecenoyl-sn-glycero-3-phospho-L-serine => H+ + Oleate + 2-(9Z-octadecenoyl)-sn-glycero-3-phospho-L-serine (rxn51187)
- H2O + 1,2-di-(9Z)-octadecenoyl-sn-glycero-3-phospho-L-serine => H+ + Oleate + 1-(9Z-octadecenoyl)-sn-glycero-3-phospho-L-serine (rxn52446)